Relations of Homo sapiens SNORD88A in Comparative Toxicogenomics Database, through Pathway Commons

SNORD88A is affected by sodium arsenite [PMID 34032870].